Pathway figure: Oxidized DNA (ox-DNA) can act as a ligand for protein complexes in inflammatory signaling
Paper: How interactions between oxidized DNA and the NLRP3 inflammasome fuel inflammatory disease. Angela Lackner, et al. Trends Biochem Sci. 2025 Oct;50(10). PMC12564193, F2
Candidate Homo sapiens genes, from OCR of the figure and alias matching: NEIL3, NEIL1, NEIL2, FEN1, MMD, AIM2, NLRP3, CGAS

Caption: (A) In the mitochondria, ox-DNA can bind to 8-oxoguanine glycosylase 1 (OGG1), inducing DNA repair and a reduced immune response, or FEN1, inducing cleavage, secretion, and an increased immune response. (B) In the nucleus, ox-DNA can bind glycosylases in the NEIL family, where repair of DNA induces an increased immune response, or OGG1, where DNA repair reduces the immune response. (C) In the cytosol, ox-DNA (red) or non-ox-DNA (blue) can drive the proinflammatory proteins cyclic GMP-AMP synthase (cGAS), NLRP3, or absent in melanoma 2 (AIM2) to elicit DNA-driven immune responses. The relationship between the inflammasomes and cGAS is counterbalanced, such that only one pathway is triggered at a time, and the activity of one pathway often inhibits the activity of the other. Which pathway is activated is mainly governed by the type of activating stimulus. Figure created with BioRender
